PRKD3 (protein kinase D3)
Homo sapiens, PhosphoSitePlus regulatory sites

Protein type: EC 2.7.11.13; KINASE; Kinase, protein; Protein kinase, CAMK; Protein kinase, Ser/Thr (non-receptor)
UniProt: O94806

Modified sites with a known effect (2):
- S731 phosphorylation: ARIIGEKsFRRSVVG | domain Pkinase | function: intracellular localization; enzymatic activity, induced | process: cell motility, induced | note: Loss of Barbed End Formation for activities above basal level | PMID 16198087; 18692497; 24840177
- S735 phosphorylation: GEKSFRRsVVGTPAY | domain Pkinase | function: enzymatic activity, induced | process: cell motility, induced | note: Loss of Barbed End Formation for activities above basal level | PMID 16198087; 24840177
